A compound

Reactions:
* N-(Sulfonatooxy)prop-2-enimidothioate <=> this compound + Sulfate (R13133, EC 4.8.1.8)

Pathways:
* Glucosinolate biosynthesis (map00966)
* Biosynthesis of secondary metabolites (map01110)

Name of this compound: Prop-2-enylthiocyanate
KEGG compound C22642
Also called: Allylthiocyanate
